Altogether, our findings are summarized in
ACTIVATION OF LXR/RXR PATHWAY AMELIORATES LIVER DISEASE IN ATP7B−/− (WILSON DISEASE) MICE. JP Hamilton, et al. Hepatology. ;63(6):1828-1841. PMC4874878, Fig. 6

Altogether, our findings are summarized in . The results suggest copper accumulation caused by inactivation of Atp7b is associated with inhibition of nuclear receptor signaling, especially, but not exclusively, the LXR/RXR heterodimer. We propose that the combined effects of reduced LXR/RXR activity in hepatocytes, stellate cells, and Kupffer cells all contribute to the pathogenesis of WD. Activation of this pathway with an endogenous agonist improved liver inflammation, histology, and liver function but did not alter hepatic copper.

Text mining of the figure suggests these Homo sapiens genes: FASN, CYP7A1, TNF, IL1B, IL18, TRA
